Reaction: formaldehyde (MNXM1364673) + NAD(P) (MNXM137) + 1,7-dimethylxanthine (MNXM758) + H2O (WATER) = NAD(P)H (MNXM162231) + caffeine (MNXM680) + O2 (MNXM735438)
Not balanced or not checked.

The same reaction in each source database:
- MetaCyc: caffeine + NAD(P)H + dioxygen + H+ => paraxanthine + NAD(P)+ + formaldehyde + H2O
- ModelSEED: O2 + H+ + Caffeine + NADH-P-OR-NOP = H2O + Formaldehyde + Paraxanthine + NAD-P-OR-NOP

Names: caffeine N3-demethylase (NADPH); methylxanthine N(3)-demethylase
EC numbers: 1.14.13.179 (methylxanthine N(3)-demethylase)
Source identifiers: MetaCyc RXN-13106, ModelSEED rxn40540
MetaNetX MNXR117909
